Organism: Homo sapiens

Receptors in cell-cell communication lists:
1. [this ligand] (Gap junction alpha-5 protein): listed by CellChatDB v2, CellPhoneDB v5, NeuronChatDB; GAP signalling; cell-cell contact; Adhesion by GAP junction; gap-gap; Gap junction protein; PMID 32532966, 15094344

Ligand: GJA5
Protein name: Gap junction alpha-5 protein